A drug

## Efficacy
- Neutralizer (heparin)

## Interactions
- DDI search

This drug is Protamine hydrochloride (BAN).
KEGG drug D08445

## Classification
- Anatomical Therapeutic Chemical (ATC) classification > V VARIOUS > V03 ALL OTHER THERAPEUTIC PRODUCTS > V03A ALL OTHER THERAPEUTIC PRODUCTS > V03AB Antidotes > V03AB14 Protamine

## Comment
- ATC code: V03AB14
- Chemical structure group: DG01154
- Product (DG01154): D02224<JP/US>

## Cross-references
- PubChem: 96025131
